Pathway figure: AMXT 1501 results in the upregulation of putrescine and spermidine biosynthesis in Spn D39
Paper: Impact of Difluoromethylornithine and AMXT 1501 on Gene Expression and Capsule Regulation in Streptococcus pneumoniae. Moses B. Ayoola, et al. Biomolecules. 2024 Feb;14(2). PMC10887117, F3

Caption: AMXT 1501 results in the upregulation of putrescine and spermidine biosynthesis in Spn D39. Specifically, SPD0809, SPD0814, SPD0815, SPD0813, and SPD0811, which encode aminotransferase class I/II-fold pyridoxal phosphate-dependent enzymes, agmatine deiminase, N-carbamoylputrescine amidase, carboxynorspermidine decarboxylase, and polyamine aminopropyltransferase, respectively—all crucial components of polyamine biosynthesis pathways—are depicted as upregulated (italicized in blue)
